# CueR regulon

Organism: Pseudomonas syringae pv. tomato str. DC3000
Source: RegPrecise 3
Regulator type: Transcription factor
Regulation mode: activator (repressor)
Size: 3 genes in 2 operons
Method: comparative genomics reconstruction; positions are relative to the first gene's start codon

Regulated operons:
- copZ. Site: ACCTTGCCATGATGGCAAGGT at -59 (score 6). Genes: copZ (PSPTO0752): Copper chaperone.
- copA-cueR. Site: ACCTTGCCCATGTGGCAAGGT at -59 (score 5.4). Genes: copA (PSPTO0750): Copper-translocating P-type ATPase (EC 3.6.3.4); cueR (PSPTO0749): Copper-responsive transcriptional regulator, MerR family.

Biological process: Copper resistance
Effector: Copper ion, (Cu+)
Regulator family: MerR
Regulator locus tag: PSPTO0749
Regulog: CueR - Pseudomonadaceae
